CYTIP: innate immunity interactions
Curated in InnateDB. Organism: Homo sapiens.

CYTIP interacts with SNX27 (physical association). coimmunoprecipitation, natural killer cell, acute lymphoblastic leukemia cell line, PMID 17577583